One subsystem of iNRG857_1313, a genome-scale metabolic model of Escherichia coli O83:H1 str. NRG 857C: 246 reactions and 24 genes (part 1 of 2).

1. Acyl-(acyl carrier protein):phosphate acyltransferase (C12:0)
   Dodecanoyl-ACP (n-C12:0ACP) + H+ + Phosphate -> Acyl carrier protein + Dodecanoly-phosphate (n-C12:0)  (cytosol)
   Genes: NRG857_05275 and NRG857_05255
   MetaNetX MNXR95395

2. Acyl-phosphate:glycerol-3-phosphate acyltransferase (C12:0)
   Dodecanoly-phosphate (n-C12:0) + Glycerol 3-phosphate -> 1-dodecanoyl-sn-glycerol 3-phosphate + H+ + Phosphate  (cytosol)
   Genes: NRG857_15235
   MetaNetX MNXR95869

3. 1-tetradecanoyl-sn-glycerol 3-phosphate O-acyltransferase (n-C12:0), EC 2.3.1.51
   1-dodecanoyl-sn-glycerol 3-phosphate + Dodecanoyl-ACP (n-C12:0ACP) -> Acyl carrier protein + 1,2-didodecanoyl-sn-glycerol 3-phosphate  (cytosol)
   Genes: NRG857_14995
   MetaNetX MNXR95558

4. CDP-diacylglycerol synthetase (n-C12:0), EC 2.7.7.41
   CTP + H+ + 1,2-didodecanoyl-sn-glycerol 3-phosphate -> CDP-1,2-didodecanoylglycerol + Diphosphate  (cytosol)
   Genes: cdsA [NRG857_00895]
   MetaNetX MNXR97154

5. CDP-Diacylglycerol pyrophostatase (n-C12:0), EC 3.6.1.26
   CDP-1,2-didodecanoylglycerol + H2O -> CMP + 2 H+ + 1,2-didodecanoyl-sn-glycerol 3-phosphate  (cytosol)
   Genes: NRG857_19560
   MetaNetX MNXR96500

6. Phosphatidate phosphatase (n-C12:0)
   H2O + 1,2-didodecanoyl-sn-glycerol 3-phosphate -> 1,2-Diacyl-sn-glycerol (didodecanoyl, n-C12:0) + Phosphate  (cytosol)
   Genes: NRG857_06570
   MetaNetX MNXR102347

7. Diacylglycerol kinase (n-C12:0)
   1,2-Diacyl-sn-glycerol (didodecanoyl, n-C12:0) + ATP -> ADP + H+ + 1,2-didodecanoyl-sn-glycerol 3-phosphate  (cytosol)
   Genes: NRG857_20200
   MetaNetX MNXR97091

8. Phosphatidylglycerol synthase (n-C12:0), EC 2.7.8.5
   CDP-1,2-didodecanoylglycerol + Glycerol 3-phosphate -> CMP + H+ + Phosphatidylglycerophosphate (didodecanoyl, n-C12:0)  (cytosol)
   Genes: NRG857_09550
   MetaNetX MNXR102589

9. Phosphatidylglycerol phosphate phosphatase (n-C14:0), EC 3.1.3.27
   H2O + Phosphatidylglycerophosphate (didodecanoyl, n-C12:0) -> Phosphatidylglycerol (didodecanoyl, n-C12:0) + Phosphate  (cytosol)
   Genes: NRG857_06570 or NRG857_01965
   MetaNetX MNXR102560

10. Lysophospholipase L2 (acyltransferase, 2-acyl-glycerophosphoethanolamine, n-C12:0)
   2-Acyl-sn-glycero-3-phosphoethanolamine (n-C12:0) + Phosphatidylglycerol (didodecanoyl, n-C12:0) -> Acyl phosphatidylglycerol (n-C12:0) + Sn-Glycero-3-phosphoethanolamine  (cytosol)
   Genes: NRG857_18985
   MetaNetX MNXR101169

11. Glycerophosphodiester phosphodiesterase (Glycerophosphoethanolamine), EC 3.1.4.46, 3.1.4.2
   Sn-Glycero-3-phosphoethanolamine + H2O -> Ethanolamine + Glycerol 3-phosphate + H+  (cytosol)
   Genes: ugpQ [NRG857_17100]
   Rhea 29320, 29322; KEGG R01470; MetaNetX MNXR100411

12. Acyl-phosphate:glycerol-3-phosphate acyltransferase (C14:0)
   Glycerol 3-phosphate + Tetradecanoyl-phosphate (n-C14:0) -> 1-tetradecanoyl-sn-glycerol 3-phosphate + H+ + Phosphate  (cytosol)
   Genes: NRG857_15235
   MetaNetX MNXR95870

13. 1-tetradecanoyl-sn-glycerol 3-phosphate O-acyltransferase (n-C14:0), EC 2.3.1.51
   1-tetradecanoyl-sn-glycerol 3-phosphate + Myristoyl-ACP (n-C14:0ACP) -> Acyl carrier protein + 1,2-ditetradecanoyl-sn-glycerol 3-phosphate  (cytosol)
   Genes: NRG857_14995
   MetaNetX MNXR95559

14. CDP-diacylglycerol synthetase (n-C14:0), EC 2.7.7.41
   CTP + H+ + 1,2-ditetradecanoyl-sn-glycerol 3-phosphate -> CDP-1,2-ditetradecanoylglycerol + Diphosphate  (cytosol)
   Genes: cdsA [NRG857_00895]
   MetaNetX MNXR97155

15. CDP-Diacylglycerol pyrophostatase (n-C14:0), EC 3.6.1.26
   CDP-1,2-ditetradecanoylglycerol + H2O -> CMP + 2 H+ + 1,2-ditetradecanoyl-sn-glycerol 3-phosphate  (cytosol)
   Genes: NRG857_19560
   MetaNetX MNXR96501

16. Phosphatidate phosphatase (n-C14:0)
   H2O + 1,2-ditetradecanoyl-sn-glycerol 3-phosphate -> 1,2-Diacyl-sn-glycerol (ditetradecanoyl, n-C14:0) + Phosphate  (cytosol)
   Genes: NRG857_06570
   MetaNetX MNXR102348

17. Diacylglycerol kinase (n-C14:0)
   1,2-Diacyl-sn-glycerol (ditetradecanoyl, n-C14:0) + ATP -> ADP + H+ + 1,2-ditetradecanoyl-sn-glycerol 3-phosphate  (cytosol)
   Genes: NRG857_20200
   MetaNetX MNXR97092

18. Phosphatidylglycerol synthase (n-C14:0)
   CDP-1,2-ditetradecanoylglycerol + Glycerol 3-phosphate -> CMP + H+ + Phosphatidylglycerophosphate (ditetradecanoyl, n-C14:0)  (cytosol)
   Genes: NRG857_09550
   MetaNetX MNXR102590

19. Phosphatidylglycerol phosphate phosphatase (n-C14:0)
   H2O + Phosphatidylglycerophosphate (ditetradecanoyl, n-C14:0) -> Phosphatidylglycerol (ditetradecanoyl, n-C14:0) + Phosphate  (cytosol)
   Genes: NRG857_06570 or NRG857_01965
   MetaNetX MNXR102561

20. Lysophospholipase L2 (acyltransferase, 2-acyl-glycerophosphoethanolamine, n-C14:0)
   2-Acyl-sn-glycero-3-phosphoethanolamine (n-C14:0) + Phosphatidylglycerol (ditetradecanoyl, n-C14:0) -> Acyl phosphatidylglycerol (n-C14:0) + Sn-Glycero-3-phosphoethanolamine  (cytosol)
   Genes: NRG857_18985
   MetaNetX MNXR101170

21. Lysophospholipase L2 (acyltransferase, 2-acyl-glycerophosphoglycerol, n-C14:0)
   2-Acyl-sn-glycero-3-phosphoglycerol (n-C14:0) + Phosphatidylglycerol (ditetradecanoyl, n-C14:0) -> Acyl phosphatidylglycerol (n-C14:0) + Glycerophosphoglycerol  (cytosol)
   Genes: NRG857_18985
   MetaNetX MNXR101177

22. Glycerophosphodiester phosphodiesterase (Glycerophosphoglycerol), EC 3.1.4.46
   Glycerophosphoglycerol + H2O -> Glycerol 3-phosphate + Glycerol + H+  (cytosol)
   Genes: ugpQ [NRG857_17100]
   MetaNetX MNXR100413

23. Acyl-phosphate:glycerol-3-phosphate acyltransferase (C14:1)
   Glycerol 3-phosphate + Tetradecanoyl-phosphate (n-C14:1) -> 1-tetradec-7-enoyl-sn-glycerol 3-phosphate + H+ + Phosphate  (cytosol)
   Genes: NRG857_15235
   MetaNetX MNXR95871

24. 1-tetradec-7-enoyl-sn-glycerol 3-phosphate O-acyltransferase (n-C14:1), EC 2.3.1.51
   1-tetradec-7-enoyl-sn-glycerol 3-phosphate + Cis-tetradec-7-enoyl-[acyl-carrier protein] (n-C14:1) -> Acyl carrier protein + 1,2-ditetradec-7-enoyl-sn-glycerol 3-phosphate  (cytosol)
   Genes: NRG857_14995
   MetaNetX MNXR95560

25. CDP-diacylglycerol synthetase (n-C14:1), EC 2.7.7.41
   CTP + H+ + 1,2-ditetradec-7-enoyl-sn-glycerol 3-phosphate -> CDP-1,2-ditetradec-7-enoylglycerol + Diphosphate  (cytosol)
   Genes: cdsA [NRG857_00895]
   MetaNetX MNXR97156

26. CDP-Diacylglycerol pyrophostatase (n-C14:1), EC 3.6.1.26
   CDP-1,2-ditetradec-7-enoylglycerol + H2O -> CMP + 2 H+ + 1,2-ditetradec-7-enoyl-sn-glycerol 3-phosphate  (cytosol)
   Genes: NRG857_19560
   MetaNetX MNXR96502

27. Phosphatidate phosphatase (n-C14:1)
   H2O + 1,2-ditetradec-7-enoyl-sn-glycerol 3-phosphate -> 1,2-Diacyl-sn-glycerol (ditetradec-7-enoyl, n-C14:1) + Phosphate  (cytosol)
   Genes: NRG857_06570
   MetaNetX MNXR102349

28. Diacylglycerol kinase (n-C14:1)
   1,2-Diacyl-sn-glycerol (ditetradec-7-enoyl, n-C14:1) + ATP -> ADP + H+ + 1,2-ditetradec-7-enoyl-sn-glycerol 3-phosphate  (cytosol)
   Genes: NRG857_20200
   MetaNetX MNXR97093

29. Phosphatidylglycerol synthase (n-C14:1)
   CDP-1,2-ditetradec-7-enoylglycerol + Glycerol 3-phosphate -> CMP + H+ + Phosphatidylglycerophosphate (ditetradec-7-enoyl, n-C14:1)  (cytosol)
   Genes: NRG857_09550
   MetaNetX MNXR102591

30. Phosphatidylglycerol phosphate phosphatase (n-C14:1)
   H2O + Phosphatidylglycerophosphate (ditetradec-7-enoyl, n-C14:1) -> Phosphatidylglycerol (ditetradec-7-enoyl, n-C14:1) + Phosphate  (cytosol)
   Genes: NRG857_06570 or NRG857_01965
   MetaNetX MNXR102562

31. Lysophospholipase L2 (acyltransferase, 2-acyl-glycerophosphoethanolamine, n-C14:1)
   2-Acyl-sn-glycero-3-phosphoethanolamine (n-C14:1) + Phosphatidylglycerol (ditetradec-7-enoyl, n-C14:1) -> Acyl phosphatidylglycerol (n-C14:1) + Sn-Glycero-3-phosphoethanolamine  (cytosol)
   Genes: NRG857_18985
   MetaNetX MNXR101171

32. Lysophospholipase L2 (acyltransferase, 2-acyl-glycerophosphoglycerol, n-C14:1)
   2-Acyl-sn-glycero-3-phosphoglycerol (n-C14:1) + Phosphatidylglycerol (ditetradec-7-enoyl, n-C14:1) -> Acyl phosphatidylglycerol (n-C14:1) + Glycerophosphoglycerol  (cytosol)
   Genes: NRG857_18985
   MetaNetX MNXR101178

33. Phosphatidylserine syntase (n-C14:1)
   CDP-1,2-ditetradec-7-enoylglycerol + L-Serine -> CMP + H+ + Phosphatidylserine (ditetradec-7-enoyl, n-C14:1)  (cytosol)
   Genes: pssA [NRG857_12840]
   MetaNetX MNXR103268

34. Phosphatidylserine decarboxylase (n-C14:1)
   H+ + Phosphatidylserine (ditetradec-7-enoyl, n-C14:1) -> CO2 + Phosphatidylethanolamine (ditetradec-7-enoyl, n-C14:1)  (cytosol)
   Genes: psd [NRG857_21160]
   MetaNetX MNXR103231

35. Acyl-phosphate:glycerol-3-phosphate acyltransferase (C16:0)
   Glycerol 3-phosphate + Hexadecanoyl-phosphate (n-C16:0) -> 1-hexadecanoyl-sn-glycerol 3-phosphate + H+ + Phosphate  (cytosol)
   Genes: NRG857_15235
   MetaNetX MNXR95872

36. 1-hexadecanoyl-sn-glycerol 3-phosphate O-acyltransferase (n-C16:0), EC 2.3.1.51
   1-hexadecanoyl-sn-glycerol 3-phosphate + Palmitoyl-ACP (n-C16:0ACP) -> Acyl carrier protein + 1,2-dihexadecanoyl-sn-glycerol 3-phosphate  (cytosol)
   Genes: NRG857_14995
   MetaNetX MNXR95561

37. CDP-diacylglycerol synthetase (n-C16:0), EC 2.7.7.41
   CTP + H+ + 1,2-dihexadecanoyl-sn-glycerol 3-phosphate -> CDP-1,2-dihexadecanoylglycerol + Diphosphate  (cytosol)
   Genes: cdsA [NRG857_00895]
   MetaNetX MNXR97157

38. CDP-Diacylglycerol pyrophostatase (n-C16:0), EC 3.6.1.26
   CDP-1,2-dihexadecanoylglycerol + H2O -> CMP + 2 H+ + 1,2-dihexadecanoyl-sn-glycerol 3-phosphate  (cytosol)
   Genes: NRG857_19560
   MetaNetX MNXR96503

39. Phosphatidate phosphatase (n-C16:0), EC 3.1.3.4
   H2O + 1,2-dihexadecanoyl-sn-glycerol 3-phosphate -> 1,2-Diacyl-sn-glycerol (dihexadecanoyl, n-C16:0) + Phosphate  (cytosol)
   Genes: NRG857_06570
   MetaNetX MNXR102350

40. Diacylglycerol kinase (n-C16:0), EC 2.7.1.107
   1,2-Diacyl-sn-glycerol (dihexadecanoyl, n-C16:0) + ATP -> ADP + H+ + 1,2-dihexadecanoyl-sn-glycerol 3-phosphate  (cytosol)
   Genes: NRG857_20200
   MetaNetX MNXR97094

41. Phosphatidylglycerol synthase (n-C16:0), EC 2.7.8.5
   CDP-1,2-dihexadecanoylglycerol + Glycerol 3-phosphate -> CMP + H+ + Phosphatidylglycerophosphate (dihexadecanoyl, n-C16:0)  (cytosol)
   Genes: NRG857_09550
   MetaNetX MNXR102592

42. Phosphatidylglycerol phosphate phosphatase (n-C16:0), EC 3.1.3.27
   H2O + Phosphatidylglycerophosphate (dihexadecanoyl, n-C16:0) -> Phosphatidylglycerol (dihexadecanoyl, n-C16:0) + Phosphate  (cytosol)
   Genes: NRG857_01965 or NRG857_06570
   MetaNetX MNXR102563

43. Lysophospholipase L2 (acyltransferase, 2-acyl-glycerophosphoethanolamine, n-C16:0)
   2-Acyl-sn-glycero-3-phosphoethanolamine (n-C16:0) + Phosphatidylglycerol (dihexadecanoyl, n-C16:0) -> Acyl phosphatidylglycerol (n-C16:0) + Sn-Glycero-3-phosphoethanolamine  (cytosol)
   Genes: NRG857_18985
   MetaNetX MNXR101172

44. Lysophospholipase L2 (acyltransferase, 2-acyl-glycerophosphoglycerol, n-C16:0)
   2-Acyl-sn-glycero-3-phosphoglycerol (n-C16:0) + Phosphatidylglycerol (dihexadecanoyl, n-C16:0) -> Acyl phosphatidylglycerol (n-C16:0) + Glycerophosphoglycerol  (cytosol)
   Genes: NRG857_18985
   MetaNetX MNXR101179

45. Phosphatidylserine syntase (n-C16:0), EC 2.7.8.8
   CDP-1,2-dihexadecanoylglycerol + L-Serine -> CMP + H+ + Phosphatidylserine (dihexadecanoyl, n-C16:0)  (cytosol)
   Genes: pssA [NRG857_12840]
   MetaNetX MNXR103269

46. Phosphatidylserine decarboxylase (n-C16:0), EC 4.1.1.65
   H+ + Phosphatidylserine (dihexadecanoyl, n-C16:0) -> CO2 + Phosphatidylethanolamine (dihexadecanoyl, n-C16:0)  (cytosol)
   Genes: psd [NRG857_21160]
   MetaNetX MNXR103232

47. Acyl-phosphate:glycerol-3-phosphate acyltransferase (C16:1)
   Glycerol 3-phosphate + Hexadecanoyl-phosphate (n-C16:1) -> 1-hexadec-9-enoyl-sn-glycerol 3-phosphate + H+ + Phosphate  (cytosol)
   Genes: NRG857_15235
   MetaNetX MNXR95873

48. 1-hexadec-7-enoyl-sn-glycerol 3-phosphate O-acyltransferase (n-C16:1), EC 2.3.1.51
   1-hexadec-9-enoyl-sn-glycerol 3-phosphate + Cis-hexadec-9-enoyl-[acyl-carrier protein] (n-C16:1) -> Acyl carrier protein + 1,2-dihexadec-9-enoyl-sn-glycerol 3-phosphate  (cytosol)
   Genes: NRG857_14995
   MetaNetX MNXR95564

49. CDP-diacylglycerol synthetase (n-C16:1), EC 2.7.7.41
   CTP + H+ + 1,2-dihexadec-9-enoyl-sn-glycerol 3-phosphate -> CDP-1,2-dihexadec-9-enoylglycerol + Diphosphate  (cytosol)
   Genes: cdsA [NRG857_00895]
   MetaNetX MNXR97159

50. CDP-Diacylglycerol pyrophostatase (n-C16:1), EC 3.6.1.26
   CDP-1,2-dihexadec-9-enoylglycerol + H2O -> CMP + 2 H+ + 1,2-dihexadec-9-enoyl-sn-glycerol 3-phosphate  (cytosol)
   Genes: NRG857_19560
   MetaNetX MNXR96505

51. Phosphatidate phosphatase (n-C16:1)
   H2O + 1,2-dihexadec-9-enoyl-sn-glycerol 3-phosphate -> 1,2-Diacyl-sn-glycerol (dihexadec-9-enoyl, n-C16:1) + Phosphate  (cytosol)
   Genes: NRG857_06570
   MetaNetX MNXR102353

52. Diacylglycerol kinase (n-C16:1)
   1,2-Diacyl-sn-glycerol (dihexadec-9-enoyl, n-C16:1) + ATP -> ADP + H+ + 1,2-dihexadec-9-enoyl-sn-glycerol 3-phosphate  (cytosol)
   Genes: NRG857_20200
   MetaNetX MNXR97097

53. Phosphatidylglycerol synthase (n-C16:1), EC 2.7.8.5
   CDP-1,2-dihexadec-9-enoylglycerol + Glycerol 3-phosphate -> CMP + H+ + Phosphatidylglycerophosphate (dihexadec-9-enoyl, n-C16:1)  (cytosol)
   Genes: NRG857_09550
   MetaNetX MNXR102594

54. Phosphatidylglycerol phosphate phosphatase (n-C16:1), EC 3.1.3.27
   H2O + Phosphatidylglycerophosphate (dihexadec-9-enoyl, n-C16:1) -> Phosphatidylglycerol (dihexadec-9-enoyl, n-C16:1) + Phosphate  (cytosol)
   Genes: NRG857_06570 or NRG857_01965
   MetaNetX MNXR102565

55. Cyclopropane fatty acid synthase (Phosphatidylglycerol, n-C16:0), EC 2.1.1.79
   2 S-Adenosyl-L-methionine + Phosphatidylglycerol (dihexadec-9-enoyl, n-C16:1) -> 2 S-Adenosyl-L-homocysteine + Cyclopropane phosphatidylglycerol (dihexadec-9,10-cyclo-anoyl, n-C16:0 cyclo) + 2 H+  (cytosol)
   Genes: NRG857_08330
   MetaNetX MNXR96653

56. Lysophospholipase L2 (acyltransferase, 2-acyl-glycerophosphoethanolamine, n-C16:1)
   2-Acyl-sn-glycero-3-phosphoethanolamine (n-C16:1) + Phosphatidylglycerol (dihexadec-9-enoyl, n-C16:1) -> Acyl phosphatidylglycerol (n-C16:1) + Sn-Glycero-3-phosphoethanolamine  (cytosol)
   Genes: NRG857_18985
   MetaNetX MNXR101173

57. Lysophospholipase L2 (acyltransferase, 2-acyl-glycerophosphoglycerol, n-C16:1)
   2-Acyl-sn-glycero-3-phosphoglycerol (n-C16:1) + Phosphatidylglycerol (dihexadec-9-enoyl, n-C16:1) -> Acyl phosphatidylglycerol (n-C16:1) + Glycerophosphoglycerol  (cytosol)
   Genes: NRG857_18985
   MetaNetX MNXR101180

58. Phosphatidylserine syntase (n-C16:1), EC 2.7.8.8
   CDP-1,2-dihexadec-9-enoylglycerol + L-Serine -> CMP + H+ + Phosphatidylserine (dihexadec-9-enoyl, n-C16:1)  (cytosol)
   Genes: pssA [NRG857_12840]
   MetaNetX MNXR103270

59. Phosphatidylserine decarboxylase (n-C16:1), EC 4.1.1.65
   H+ + Phosphatidylserine (dihexadec-9-enoyl, n-C16:1) -> CO2 + Phosphatidylethanolamine (dihexadec-9enoyl, n-C16:1)  (cytosol)
   Genes: psd [NRG857_21160]
   MetaNetX MNXR103233

60. Cyclopropane fatty acid synthase (Phosphatidylethanolamine, n-C16:0), EC 2.1.1.79
   2 S-Adenosyl-L-methionine + Phosphatidylethanolamine (dihexadec-9enoyl, n-C16:1) -> 2 S-Adenosyl-L-homocysteine + Cyclopropane phosphatidylethanolamine (dihexadec-9,10-cyclo-anoyl, n-C16:0 cyclo) + 2 H+  (cytosol)
   Genes: NRG857_08330
   MetaNetX MNXR96652

61. Acyl-phosphate:glycerol-3-phosphate acyltransferase (C18:0)
   Glycerol 3-phosphate + Octadecanoyl-phosphate (n-C18:0) -> 1-octadecanoyl-sn-glycerol 3-phosphate + H+ + Phosphate  (cytosol)
   Genes: NRG857_15235
   MetaNetX MNXR95874

62. 1-octadecanoyl-sn-glycerol 3-phosphate O-acyltransferase (n-C18:0), EC 2.3.1.51
   1-octadecanoyl-sn-glycerol 3-phosphate + Octadecanoyl-ACP (n-C18:0ACP) -> Acyl carrier protein + 1,2-dioctadecanoyl-sn-glycerol 3-phosphate  (cytosol)
   Genes: NRG857_14995
   MetaNetX MNXR95565

63. CDP-diacylglycerol synthetase (n-C18:0), EC 2.7.7.41
   CTP + H+ + 1,2-dioctadecanoyl-sn-glycerol 3-phosphate -> CDP-1,2-dioctadecanoylglycerol + Diphosphate  (cytosol)
   Genes: cdsA [NRG857_00895]
   MetaNetX MNXR97160

64. CDP-Diacylglycerol pyrophostatase (n-C18:0), EC 3.6.1.26
   CDP-1,2-dioctadecanoylglycerol + H2O -> CMP + 2 H+ + 1,2-dioctadecanoyl-sn-glycerol 3-phosphate  (cytosol)
   Genes: NRG857_19560
   MetaNetX MNXR96506

65. Phosphatidate phosphatase (n-C18:0)
   H2O + 1,2-dioctadecanoyl-sn-glycerol 3-phosphate -> 1,2-Diacyl-sn-glycerol (dioctadecanoyl, n-C18:0) + Phosphate  (cytosol)
   Genes: NRG857_06570
   MetaNetX MNXR102354

66. Diacylglycerol kinase (n-C18:0)
   1,2-Diacyl-sn-glycerol (dioctadecanoyl, n-C18:0) + ATP -> ADP + H+ + 1,2-dioctadecanoyl-sn-glycerol 3-phosphate  (cytosol)
   Genes: NRG857_20200
   MetaNetX MNXR97098

67. Phosphatidylglycerol synthase (n-C18:0), EC 2.7.8.5
   CDP-1,2-dioctadecanoylglycerol + Glycerol 3-phosphate -> CMP + H+ + Phosphatidylglycerophosphate (dioctadecanoyl, n-C18:0)  (cytosol)
   Genes: NRG857_09550
   MetaNetX MNXR102595

68. Phosphatidylglycerol phosphate phosphatase (n-C18:0), EC 3.1.3.27
   H2O + Phosphatidylglycerophosphate (dioctadecanoyl, n-C18:0) -> Phosphatidylglycerol (dioctadecanoyl, n-C18:0) + Phosphate  (cytosol)
   Genes: NRG857_01965 or NRG857_06570
   MetaNetX MNXR102566

69. Lysophospholipase L2 (acyltransferase, 2-acyl-glycerophosphoethanolamine, n-C18:0)
   2-Acyl-sn-glycero-3-phosphoethanolamine (n-C18:0) + Phosphatidylglycerol (dioctadecanoyl, n-C18:0) -> Acyl phosphatidylglycerol (n-C18:0) + Sn-Glycero-3-phosphoethanolamine  (cytosol)
   Genes: NRG857_18985
   MetaNetX MNXR101174

70. Lysophospholipase L2 (acyltransferase, 2-acyl-glycerophosphoglycerol, n-C18:0)
   2-Acyl-sn-glycero-3-phosphoglycerol (n-C18:0) + Phosphatidylglycerol (dioctadecanoyl, n-C18:0) -> Acyl phosphatidylglycerol (n-C18:0) + Glycerophosphoglycerol  (cytosol)
   Genes: NRG857_18985
   MetaNetX MNXR101181

71. Phosphatidylserine syntase (n-C18:0), EC 2.7.8.8
   CDP-1,2-dioctadecanoylglycerol + L-Serine -> CMP + H+ + Phosphatidylserine (dioctadecanoyl, n-C18:0)  (cytosol)
   Genes: pssA [NRG857_12840]
   MetaNetX MNXR103271

72. Phosphatidylserine decarboxylase (n-C18:0), EC 4.1.1.65
   H+ + Phosphatidylserine (dioctadecanoyl, n-C18:0) -> CO2 + Phosphatidylethanolamine (dioctadecanoyl, n-C18:0)  (cytosol)
   Genes: psd [NRG857_21160]
   MetaNetX MNXR103234

73. Acyl-phosphate:glycerol-3-phosphate acyltransferase (C18:1)
   Glycerol 3-phosphate + Octadecanoyl-phosphate (n-C18:1) -> 1-octadec-11-enoyl-sn-glycerol 3-phosphate + H+ + Phosphate  (cytosol)
   Genes: NRG857_15235
   MetaNetX MNXR95875

74. 1-octadec-7-enoyl-sn-glycerol 3-phosphate O-acyltransferase (n-C18:1), EC 2.3.1.51
   1-octadec-11-enoyl-sn-glycerol 3-phosphate + Cis-octadec-11-enoyl-[acyl-carrier protein] (n-C18:1) -> Acyl carrier protein + 1,2-dioctadec-11-enoyl-sn-glycerol 3-phosphate  (cytosol)
   Genes: NRG857_14995
   MetaNetX MNXR95567

75. CDP-diacylglycerol synthetase (n-C18:1), EC 2.7.7.41
   CTP + H+ + 1,2-dioctadec-11-enoyl-sn-glycerol 3-phosphate -> CDP-1,2-dioctadec-11-enoylglycerol + Diphosphate  (cytosol)
   Genes: cdsA [NRG857_00895]
   MetaNetX MNXR97161

76. CDP-Diacylglycerol pyrophostatase (n-C18:1), EC 3.6.1.26
   CDP-1,2-dioctadec-11-enoylglycerol + H2O -> CMP + 2 H+ + 1,2-dioctadec-11-enoyl-sn-glycerol 3-phosphate  (cytosol)
   Genes: NRG857_19560
   MetaNetX MNXR96507

77. Phosphatidate phosphatase (n-C18:1)
   H2O + 1,2-dioctadec-11-enoyl-sn-glycerol 3-phosphate -> 1,2-Diacyl-sn-glycerol (dioctadec-11-enoyl, n-C18:1) + Phosphate  (cytosol)
   Genes: NRG857_06570
   MetaNetX MNXR102356

78. Diacylglycerol kinase (n-C18:1)
   1,2-Diacyl-sn-glycerol (dioctadec-11-enoyl, n-C18:1) + ATP -> ADP + H+ + 1,2-dioctadec-11-enoyl-sn-glycerol 3-phosphate  (cytosol)
   Genes: NRG857_20200
   MetaNetX MNXR97100

79. Phosphatidylglycerol synthase (n-C18:1), EC 2.7.8.5
   CDP-1,2-dioctadec-11-enoylglycerol + Glycerol 3-phosphate -> CMP + H+ + Phosphatidylglycerophosphate (dioctadec-11-enoyl, n-C18:1)  (cytosol)
   Genes: NRG857_09550
   MetaNetX MNXR102596

80. Phosphatidylglycerol phosphate phosphatase (n-C18:1), EC 3.1.3.27
   H2O + Phosphatidylglycerophosphate (dioctadec-11-enoyl, n-C18:1) -> Phosphatidylglycerol (dioctadec-11-enoyl, n-C18:1) + Phosphate  (cytosol)
   Genes: NRG857_06570 or NRG857_01965
   MetaNetX MNXR102567

81. Cyclopropane fatty acid synthase (Phosphatidylglycerol, n-C18:0), EC 2.1.1.79
   2 S-Adenosyl-L-methionine + Phosphatidylglycerol (dioctadec-11-enoyl, n-C18:1) -> 2 S-Adenosyl-L-homocysteine + Cyclopropane phosphatidylglycerol (dioctadec-11,12-cyclo-anoyl, n-C18:0 cyclo) + 2 H+  (cytosol)
   Genes: NRG857_08330
   MetaNetX MNXR96655

82. Lysophospholipase L2 (acyltransferase, 2-acyl-glycerophosphoethanolamine, n-C18:1)
   2-Acyl-sn-glycero-3-phosphoethanolamine (n-C18:1) + Phosphatidylglycerol (dioctadec-11-enoyl, n-C18:1) -> Acyl phosphatidylglycerol (n-C18:1) + Sn-Glycero-3-phosphoethanolamine  (cytosol)
   Genes: NRG857_18985
   MetaNetX MNXR101175

83. Lysophospholipase L2 (acyltransferase, 2-acyl-glycerophosphoglycerol, n-C18:1)
   2-Acyl-sn-glycero-3-phosphoglycerol (n-C18:1) + Phosphatidylglycerol (dioctadec-11-enoyl, n-C18:1) -> Acyl phosphatidylglycerol (n-C18:1) + Glycerophosphoglycerol  (cytosol)
   Genes: NRG857_18985
   MetaNetX MNXR101182

84. Phosphatidylserine syntase (n-C18:1), EC 2.7.8.8
   CDP-1,2-dioctadec-11-enoylglycerol + L-Serine -> CMP + H+ + Phosphatidylserine (dioctadec-11-enoyl, n-C18:1)  (cytosol)
   Genes: pssA [NRG857_12840]
   MetaNetX MNXR103272

85. Phosphatidylserine decarboxylase (n-C18:1), EC 4.1.1.65
   H+ + Phosphatidylserine (dioctadec-11-enoyl, n-C18:1) -> CO2 + Phosphatidylethanolamine (dioctadec-11-enoyl, n-C18:1)  (cytosol)
   Genes: psd [NRG857_21160]
   MetaNetX MNXR103235

86. Cyclopropane fatty acid synthase (Phosphatidylethanolamine, n-C18:0), EC 2.1.1.79
   2 S-Adenosyl-L-methionine + Phosphatidylethanolamine (dioctadec-11-enoyl, n-C18:1) -> 2 S-Adenosyl-L-homocysteine + Cyclopropane phosphatidylethanolamine (dioctadec-11,12-cyclo-anoyl, n-C18:0 cyclo) + 2 H+  (cytosol)
   Genes: NRG857_08330
   MetaNetX MNXR96654

87. Glycerol-3-phosphate acyltransferase (C12:0), EC 2.3.1.15
   Dodecanoyl-ACP (n-C12:0ACP) + Glycerol 3-phosphate -> 1-dodecanoyl-sn-glycerol 3-phosphate + Acyl carrier protein  (cytosol)
   Genes: NRG857_05275 and NRG857_20195
   MetaNetX MNXR99854

88. Glycerol-3-phosphate acyltransferase (C14:0), EC 2.3.1.15
   Glycerol 3-phosphate + Myristoyl-ACP (n-C14:0ACP) -> 1-tetradecanoyl-sn-glycerol 3-phosphate + Acyl carrier protein  (cytosol)
   Genes: NRG857_05275 and NRG857_20195
   MetaNetX MNXR99855

89. Glycerol-3-phosphate acyltransferase (C14:1), EC 2.3.1.15
   Glycerol 3-phosphate + Cis-tetradec-7-enoyl-[acyl-carrier protein] (n-C14:1) -> 1-tetradec-7-enoyl-sn-glycerol 3-phosphate + Acyl carrier protein  (cytosol)
   Genes: NRG857_05275 and NRG857_20195
   MetaNetX MNXR99856

90. Glycerol-3-phosphate acyltransferase (C16:0), EC 2.3.1.15
   Glycerol 3-phosphate + Palmitoyl-ACP (n-C16:0ACP) -> 1-hexadecanoyl-sn-glycerol 3-phosphate + Acyl carrier protein  (cytosol)
   Genes: NRG857_05275 and NRG857_20195
   MetaNetX MNXR99857

91. Glycerol-3-phosphate acyltransferase (C16:1), EC 2.3.1.15
   Glycerol 3-phosphate + Cis-hexadec-9-enoyl-[acyl-carrier protein] (n-C16:1) -> 1-hexadec-9-enoyl-sn-glycerol 3-phosphate + Acyl carrier protein  (cytosol)
   Genes: NRG857_05275 and NRG857_20195
   MetaNetX MNXR99859

92. Glycerol-3-phosphate acyltransferase (C18:0), EC 2.3.1.15
   Glycerol 3-phosphate + Octadecanoyl-ACP (n-C18:0ACP) -> 1-octadecanoyl-sn-glycerol 3-phosphate + Acyl carrier protein  (cytosol)
   Genes: NRG857_05275 and NRG857_20195
   MetaNetX MNXR99860

93. Glycerol-3-phosphate acyltransferase (C18:1), EC 2.3.1.15
   Glycerol 3-phosphate + Cis-octadec-11-enoyl-[acyl-carrier protein] (n-C18:1) -> 1-octadec-11-enoyl-sn-glycerol 3-phosphate + Acyl carrier protein  (cytosol)
   Genes: NRG857_05275 and NRG857_20195
   MetaNetX MNXR99862

94. Phosphatidylserine syntase (n-C14:0)
   CDP-1,2-ditetradecanoylglycerol + L-Serine -> CMP + H+ + Phosphatidylserine (ditetradecanoyl, n-C14:0)  (cytosol)
   Genes: pssA [NRG857_12840]
   MetaNetX MNXR103267

95. Phosphatidylserine decarboxylase (n-C14:0)
   H+ + Phosphatidylserine (ditetradecanoyl, n-C14:0) -> CO2 + Phosphatidylethanolamine (ditetradecanoyl, n-C14:0)  (cytosol)
   Genes: psd [NRG857_21160]
   MetaNetX MNXR103230

96. Lysophospholipase L2 (acyltransferase, 2-acyl-glycerophosphoglycerol, n-C12:0)
   2-Acyl-sn-glycero-3-phosphoglycerol (n-C12:0) + Phosphatidylglycerol (didodecanoyl, n-C12:0) -> Acyl phosphatidylglycerol (n-C12:0) + Glycerophosphoglycerol  (cytosol)
   Genes: NRG857_18985
   MetaNetX MNXR101176

97. Phosphatidylserine syntase (n-C12:0), EC 2.7.8.8
   CDP-1,2-didodecanoylglycerol + L-Serine -> CMP + H+ + Phosphatidylserine (didodecanoyl, n-C12:0)  (cytosol)
   Genes: pssA [NRG857_12840]
   MetaNetX MNXR103266

98. Phosphatidylserine decarboxylase (n-C12:0), EC 4.1.1.65
   H+ + Phosphatidylserine (didodecanoyl, n-C12:0) -> CO2 + Phosphatidylethanolamine (didodecanoyl, n-C12:0)  (cytosol)
   Genes: psd [NRG857_21160]
   MetaNetX MNXR103229

99. Acylphosphatase (C12:0)
   Dodecanoly-phosphate (n-C12:0) + H2O -> Dodecanoate (n-C12:0) + 2 H+ + Phosphate  (cytosol)
   Genes: NRG857_04405
   MetaNetX MNXR95876

100. 2-acyl-glycerophospho-ethanolamine acyltransferase (n-C12:0)
   2-Acyl-sn-glycero-3-phosphoethanolamine (n-C12:0) + ATP + Dodecanoate (n-C12:0) -> AMP + Phosphatidylethanolamine (didodecanoyl, n-C12:0) + Diphosphate  (cytosol)
   Genes: NRG857_14010
   MetaNetX MNXR94757

101. 2-acyl-glycerophospho-glycerol acyltransferase (n-C12:0)
   2-Acyl-sn-glycero-3-phosphoglycerol (n-C12:0) + ATP + Dodecanoate (n-C12:0) -> AMP + Phosphatidylglycerol (didodecanoyl, n-C12:0) + Diphosphate  (cytosol)
   Genes: NRG857_14010
   MetaNetX MNXR94771

102. Acyl-(acyl carrier protein):phosphate acyltransferase (C14:0)
   H+ + Myristoyl-ACP (n-C14:0ACP) + Phosphate -> Acyl carrier protein + Tetradecanoyl-phosphate (n-C14:0)  (cytosol)
   Genes: NRG857_05275 and NRG857_05255
   MetaNetX MNXR95396

103. Acylphosphatase (C14:0)
   H2O + Tetradecanoyl-phosphate (n-C14:0) -> 2 H+ + Phosphate + Tetradecanoate (n-C14:0)  (cytosol)
   Genes: NRG857_04405
   MetaNetX MNXR95877

104. 2-acyl-glycerophospho-ethanolamine acyltransferase (n-C14:0)
   2-Acyl-sn-glycero-3-phosphoethanolamine (n-C14:0) + ATP + Tetradecanoate (n-C14:0) -> AMP + Phosphatidylethanolamine (ditetradecanoyl, n-C14:0) + Diphosphate  (cytosol)
   Genes: NRG857_14010
   MetaNetX MNXR94758

105. 2-acyl-glycerophospho-glycerol acyltransferase (n-C14:0)
   2-Acyl-sn-glycero-3-phosphoglycerol (n-C14:0) + ATP + Tetradecanoate (n-C14:0) -> AMP + Phosphatidylglycerol (ditetradecanoyl, n-C14:0) + Diphosphate  (cytosol)
   Genes: NRG857_14010
   MetaNetX MNXR94772

106. Acyl-(acyl carrier protein):phosphate acyltransferase (C14:1)
   H+ + Phosphate + Cis-tetradec-7-enoyl-[acyl-carrier protein] (n-C14:1) -> Acyl carrier protein + Tetradecanoyl-phosphate (n-C14:1)  (cytosol)
   Genes: NRG857_05275 and NRG857_05255
   MetaNetX MNXR95397

107. Acylphosphatase (C14:1)
   H2O + Tetradecanoyl-phosphate (n-C14:1) -> 2 H+ + Phosphate + Tetradecenoate (n-C14:1)  (cytosol)
   Genes: NRG857_04405
   MetaNetX MNXR95878

108. 2-acyl-glycerophospho-ethanolamine acyltransferase (n-C14:1)
   2-Acyl-sn-glycero-3-phosphoethanolamine (n-C14:1) + ATP + Tetradecenoate (n-C14:1) -> AMP + Phosphatidylethanolamine (ditetradec-7-enoyl, n-C14:1) + Diphosphate  (cytosol)
   Genes: NRG857_14010
   MetaNetX MNXR94759

109. 2-acyl-glycerophospho-glycerol acyltransferase (n-C14:1)
   2-Acyl-sn-glycero-3-phosphoglycerol (n-C14:1) + ATP + Tetradecenoate (n-C14:1) -> AMP + Phosphatidylglycerol (ditetradec-7-enoyl, n-C14:1) + Diphosphate  (cytosol)
   Genes: NRG857_14010
   MetaNetX MNXR94773

110. Acyl-(acyl carrier protein):phosphate acyltransferase (C16:0)
   H+ + Palmitoyl-ACP (n-C16:0ACP) + Phosphate -> Acyl carrier protein + Hexadecanoyl-phosphate (n-C16:0)  (cytosol)
   Genes: NRG857_05275 and NRG857_05255
   MetaNetX MNXR95398

111. Acylphosphatase (C16:0)
   H2O + Hexadecanoyl-phosphate (n-C16:0) -> 2 H+ + Hexadecanoate (n-C16:0) + Phosphate  (cytosol)
   Genes: NRG857_04405
   MetaNetX MNXR95879

112. 2-acyl-glycerophospho-ethanolamine acyltransferase (n-C16:0), EC 2.3.1.40
   2-Acyl-sn-glycero-3-phosphoethanolamine (n-C16:0) + ATP + Hexadecanoate (n-C16:0) -> AMP + Phosphatidylethanolamine (dihexadecanoyl, n-C16:0) + Diphosphate  (cytosol)
   Genes: NRG857_14010
   MetaNetX MNXR94760

113. 2-acyl-glycerophospho-glycerol acyltransferase (n-C16:0)
   2-Acyl-sn-glycero-3-phosphoglycerol (n-C16:0) + ATP + Hexadecanoate (n-C16:0) -> AMP + Phosphatidylglycerol (dihexadecanoyl, n-C16:0) + Diphosphate  (cytosol)
   Genes: NRG857_14010
   MetaNetX MNXR94774

114. Acyl-(acyl carrier protein):phosphate acyltransferase (C16:1)
   H+ + Cis-hexadec-9-enoyl-[acyl-carrier protein] (n-C16:1) + Phosphate -> Acyl carrier protein + Hexadecanoyl-phosphate (n-C16:1)  (cytosol)
   Genes: NRG857_05275 and NRG857_05255
   MetaNetX MNXR95399

115. Acylphosphatase (C16:1)
   H2O + Hexadecanoyl-phosphate (n-C16:1) -> 2 H+ + Hexadecenoate (n-C16:1) + Phosphate  (cytosol)
   Genes: NRG857_04405
   MetaNetX MNXR95880

116. 2-acyl-glycerophospho-ethanolamine acyltransferase (n-C16:1)
   2-Acyl-sn-glycero-3-phosphoethanolamine (n-C16:1) + ATP + Hexadecenoate (n-C16:1) -> AMP + Phosphatidylethanolamine (dihexadec-9enoyl, n-C16:1) + Diphosphate  (cytosol)
   Genes: NRG857_14010
   MetaNetX MNXR94761

117. 2-acyl-glycerophospho-glycerol acyltransferase (n-C16:1)
   2-Acyl-sn-glycero-3-phosphoglycerol (n-C16:1) + ATP + Hexadecenoate (n-C16:1) -> AMP + Phosphatidylglycerol (dihexadec-9-enoyl, n-C16:1) + Diphosphate  (cytosol)
   Genes: NRG857_14010
   MetaNetX MNXR94775

118. Acyl-(acyl carrier protein):phosphate acyltransferase (C18:0)
   H+ + Octadecanoyl-ACP (n-C18:0ACP) + Phosphate -> Acyl carrier protein + Octadecanoyl-phosphate (n-C18:0)  (cytosol)
   Genes: NRG857_05275 and NRG857_05255
   MetaNetX MNXR95400

119. Acylphosphatase (C18:0)
   H2O + Octadecanoyl-phosphate (n-C18:0) -> 2 H+ + Octadecanoate (n-C18:0) + Phosphate  (cytosol)
   Genes: NRG857_04405
   MetaNetX MNXR95881

120. 2-acyl-glycerophospho-ethanolamine acyltransferase (n-C18:0), EC 2.3.1.40
   2-Acyl-sn-glycero-3-phosphoethanolamine (n-C18:0) + ATP + Octadecanoate (n-C18:0) -> AMP + Phosphatidylethanolamine (dioctadecanoyl, n-C18:0) + Diphosphate  (cytosol)
   Genes: NRG857_14010
   MetaNetX MNXR94762

121. 2-acyl-glycerophospho-glycerol acyltransferase (n-C18:0)
   2-Acyl-sn-glycero-3-phosphoglycerol (n-C18:0) + ATP + Octadecanoate (n-C18:0) -> AMP + Phosphatidylglycerol (dioctadecanoyl, n-C18:0) + Diphosphate  (cytosol)
   Genes: NRG857_14010
   MetaNetX MNXR94776

122. Acyl-(acyl carrier protein):phosphate acyltransferase (C18:1)
   H+ + Cis-octadec-11-enoyl-[acyl-carrier protein] (n-C18:1) + Phosphate -> Acyl carrier protein + Octadecanoyl-phosphate (n-C18:1)  (cytosol)
   Genes: NRG857_05275 and NRG857_05255
   MetaNetX MNXR95401

123. Acylphosphatase (C18:1)
   H2O + Octadecanoyl-phosphate (n-C18:1) -> 2 H+ + Octadecenoate (n-C18:1) + Phosphate  (cytosol)
   Genes: NRG857_04405
   MetaNetX MNXR95882

124. 2-acyl-glycerophospho-ethanolamine acyltransferase (n-C18:1)
   2-Acyl-sn-glycero-3-phosphoethanolamine (n-C18:1) + ATP + Octadecenoate (n-C18:1) -> AMP + Phosphatidylethanolamine (dioctadec-11-enoyl, n-C18:1) + Diphosphate  (cytosol)
   Genes: NRG857_14010
   MetaNetX MNXR94763

Subsystem: Glycerophospholipid Metabolism